Reaction: (R)-dihydrolipoamide (MNXM1277) + (2S)-2-methylbutanoyl-CoA (MNXM1364163) = CoA (MNXM727276) + S(8)-(2-methylbutanoyl)dihydrolipoamide (MNXM9096)
Mass and charge balanced.
Compounds:
- (R)-dihydrolipoamide (MNXM1277; chebi:43711), C8H17NOS2, charge 0, SMILES NC(=O)CCCC[C@@H](S)CCS
- (2S)-2-methylbutanoyl-CoA (MNXM1364163; chebi:88166), C26H40N7O17P3S, charge -4, SMILES CC[C@H](C)C(=O)SCCNC(=O)CCNC(=O)[C@H](O)C(C)(C)COP(=O)([O-])OP(=O)([O-])OC[C@H]1O[C@@H](N2C=NC3=C2N=CN=C3N)[C@H](O)[C@@H]1OP(=O)([O-])[O-]
- CoA (MNXM727276; chebi:57287), C21H32N7O16P3S, charge -4, SMILES CC(C)(COP(=O)([O-])OP(=O)([O-])OC[C@H]1O[C@@H](N2C=NC3=C2N=CN=C3N)[C@H](O)[C@@H]1OP(=O)([O-])[O-])[C@@H](O)C(=O)NCCC(=O)NCCS
- S(8)-(2-methylbutanoyl)dihydrolipoamide (MNXM9096; chebi:28692), C13H25NO2S2, charge 0, SMILES CCC(C)C(=O)SCCC(S)CCCCC(N)=O

The same reaction in each source database:
- BiGG: 2-Methylbutanoyl-CoA + Dihydrolipoamide C8H17NOS2 = Coenzyme A + S-(2-Methylbutanoyl)-dihydrolipoamide
- BiGG: Dihydrolipoamide C8H17NOS2 + 2-Methylbutanoyl-CoA = Coenzyme A + S-(2-Methylbutanoyl)-dihydrolipoamide
- ModelSEED: Dihydrolipoamide + 2-Methylbutyryl-CoA = CoA + S-(2-Methylbutanoyl)-dihydrolipoamide
- ModelSEED: CoA + S-(2-Methylbutanoyl)-dihydrolipoamide = Dihydrolipoamide + 2-Methylbutyryl-CoA
- VMH: 2-methylbutanoyl-CoA(4-) + dihydrolipoamide => Coenzyme A + S-(2-Methylbutanoyl)-dihydrolipoamide
- VMH: Coenzyme A + S-(2-Methylbutanoyl)-dihydrolipoamide => 2-methylbutanoyl-CoA(4-) + dihydrolipoamide

Names: S-2-methylbutanoyl-CoA enzyme N6-dihydrolipoyllysine; Dihydrolipoyllysine-residue (2-methylpropanoyl)transferase, 2-Methylbutanoyl-CoA forming; (S)-2-methylbutanoyl-CoA:enzyme N6-(dihydrolipoyl)lysine S-(2-methylbutanoyl)transferase Valine, leucine and isoleucine degradation; branched chain alpha-keto acid dehydrogenase E2 subunit (din3); (S)-2-methylbutanoyl-CoA:enzyme N6-(dihydrolipoyl)lysine; R_R03174_c; S-(2-methylbutanoyl)transferase; dihydrolipoyllysine-residue (2-methylpropanoyl)transferase, 2-Methylbutanoyl-CoA forming; R_DHRT_LPAREN_2mbcoa_RPAREN_; dihydrolipoyllysine-residue (2-methylpropanoyl)transferase
EC numbers: 2.3.1.168 (dihydrolipoyllysine-residue (2-methylpropanoyl)transferase)
Source identifiers: BiGG BKDC1, BiGG DHRT_2mbcoa, BiGG r0604, ModelSEED rxn02271, ModelSEED rxn35537, VMH 2MEBCOADH, VMH r0604
MetaNetX MNXR190920
